Pathway figure: Global view and function analysis of the ceRNA network in GC
Paper: Integrative Analysis of Dysregulated lncRNA-Associated ceRNA Network Reveals Functional lncRNAs in Gastric Cancer. Haiming Liu, et al. Genes (Basel). 2018 Jun;9(6):303. PMC6027299, F2
Automatic matches of the figure's words to Homo sapiens gene names (unchecked): RIPK2, EXO1, FANCI, SMC2, BID, PASK, PRKDC, CENPU, HJURP, TMPO-AS1, DTL, KIF23, LACTB2-AS1, MTHFD2, SKP2, TYMS, ANLN, CENPN, OPA1, OPA1-AS1, LRP6, TOP2A, STMN1, PCNA, CLSPN, TMPO, TTK, CENPK, RRM2, PROSER1, TONSL, CXCL1, CHTF18, TFRC, NUP107, ARHGAP11A, ATP13A3, RBL1

Caption: Global view and function analysis of the ceRNA network in GC. (A) Global view of the ceRNA network in GC. The lncRNA, mRNA, and miRNA were colored red, yellow, and green. There were 28 lncRNAs, 130 mRNAs, 16 miRNAs, and 173 edges in this network; (B) The top 10 significant gene ontology (GO) terms in GC-related ceRNA network; (C) The top 10 significant Kyoto Encyclopedia of Genes and Genomes (KEGG) pathways in GC-related ceRNA network. The count indicates the number of genes associated with a GO term in biological processes (BP) or a KEGG pathway.
